MNXR101848: Beta-N-acetylhexosaminidase A, lysosomal

Reaction: N-acetyl-D-glucosamine (MNXM1105935) + sulfate (MNXM58) + Keratan sulfate II (core 2-linked), degradation product 8 (MNXM8809) = Keratan sulfate II (core 2-linked), degradation product 6 (MNXM8808) + 2 H2O (WATER)
Not balanced or not checked.
Compounds:
- N-acetyl-D-glucosamine (MNXM1105935; chebi:506227), C8H15NO6, charge 0, SMILES CC(=O)N[C@H]1C(O)O[C@H](CO)[C@@H](O)[C@@H]1O
- sulfate (MNXM58; chebi:16189), O4S, charge -2, SMILES O=S(=O)([O-])[O-]
- Keratan sulfate II (core 2-linked), degradation product 8 (MNXM8809; biggM:ksii_core2_deg8)
- Keratan sulfate II (core 2-linked), degradation product 6 (MNXM8808; biggM:ksii_core2_deg6)
- H2O (WATER; mnx:WATER), H2O, charge 0, SMILES [H]O[H]

The same reaction in each source database:
- BiGG NACHEXA21ly (Beta-N-acetylhexosaminidase A, lysosomal): N-Acetyl-D-glucosamine + H+ + Keratan sulfate II (core 2-linked), degradation product 8 + Sulfate = 2 H2O H2O + Keratan sulfate II (core 2-linked), degradation product 6
